(R)-2-methylmalate dehydratase
Rhea reaction RHEA:42424

Enzyme classification: EC 4.2.1.35, (R)-2-methylmalate dehydratase
Equation: 2-methylmaleate + H2O = (2R,3S)-3-methylmalate
Participants:
- 2-methylmaleate [citraconate(2−)]: CHEBI:30719; formula C5H4O4, charge -2; SMILES C/C(=C/C(=O)[O-])C(=O)[O-]
- H2O [water]: CHEBI:15377; formula H2O, charge 0; SMILES O
- (2R,3S)-3-methylmalate [D-erythro-3-methylmalate(2−)]: CHEBI:58511; formula C5H6O5, charge -2; SMILES C[C@H](C(=O)[O-])[C@@H](O)C(=O)[O-]
Reaction SMILES (left to right): C/C(=C/C(=O)[O-])C(=O)[O-].[H]O[H]>>C[C@H](C(=O)[O-])[C@@H](O)C(=O)[O-]
Status: approved, chemically balanced.
Gene Ontology function: GO:0047508 (R)-2-methylmalate dehydratase activity
Cross-references: MetaCyc RXN-7744; KEGG R03898

Enzymes curated in Swiss-Prot (2 proteins, 1 organisms):
- Methanocaldococcus jannaschii (strain ATCC 43067 / DSM 2661 / JAL-1 / JCM 10045 / NBRC 100440) (Methanococcus jannaschii): leuC, Isopropylmalate/citramalate isomerase large subunit (P81291; experimental; PMID:17449626); leuD, Isopropylmalate/citramalate isomerase small subunit (Q58673; experimental; PMID:17449626)

Literature: PMID:17449626
